Relations of Homo sapiens MAPKAPK5-AS1 in Comparative Toxicogenomics Database, through Pathway Commons

MAPKAPK5-AS1 is affected by all-trans-retinoic acid [PMID 21934132]; aristolochic acid A [PMID 33212167]; bisphenol A [PMID 29275510]; carbamazepine [PMID 25979313]; dicrotophos [PMID 28302478]; tunicamycin [PMID 29453283]; valproic acid [PMID 23179753, 25192806, 25979313, 27188386].